Relations of Homo sapiens beta-D-mannoside in HumanCyc, through Pathway Commons
These relations were computed from reaction records, so a cited paper may support only one of the underlying steps.

beta-D-mannoside is used to produce beta-D-mannose.